Tumour Suppressive Function and Modulation of Programmed Cell Death 4 (PDCD4) in Ovarian Cancer
Tumour Suppressive Function and Modulation of Programmed Cell Death 4 (PDCD4) in Ovarian Cancer. Na Wei, et al. PLoS One. 2012;7(1):e30311. PMC3260274, F5

Elevated PTEN and suppressed p-Akt were found in the PDCD4 over-expressing stable clones. When cells were starved with serum-free medium, PDCD4 was un-phosphorylated due to suppressed p-Akt expression. Un-phosphorylated PDCD4 was not recognized by proteasome thus leading to the accumulation of PDCD4. When serum was re-administrated to the cells, up-regulated p-Akt phosphorylated PDCD4, which was then depleted through proteasome degradation. The administration of either PI3K inhibitor LY294002, capable of preventing PDCD4 from being phosphorylated by p-Akt, or proteasome inhibitor MG132, preventing the depletion of PDCD4, leading to the accumulation of PDCD4.

Automatic matches of the figure's words to Homo sapiens gene names (unchecked): PDCD4, PTEN, CD4
